NADH dehydrogenase (ubiquinone) 1 beta subcomplex
KEGG module M00147
Class: Pathway modules > Energy metabolism > ATP synthesis

Reaction steps
Step 1: Ubiquinone + NADH + H+ => Ubiquinol + NAD+. Ubiquinone + NADH + H+ + 4 H+ <=> Ubiquinol + NAD+ + 4 H+ (R11945, EC 7.1.1.2).

Required orthologs, block by block
Step 1: complex of NADH dehydrogenase (ubiquinone) 1 beta subcomplex subunit 1 (NDUFB1, K03957) + NADH dehydrogenase (ubiquinone) 1 beta subcomplex subunit 2 (NDUFB2, K03958) + NADH dehydrogenase (ubiquinone) 1 beta subcomplex subunit 3 (NDUFB3, K03959) + NADH dehydrogenase (ubiquinone) 1 beta subcomplex subunit 4 (NDUFB4, K03960) + NADH dehydrogenase (ubiquinone) 1 beta subcomplex subunit 5 (NDUFB5, K03961) + NADH dehydrogenase (ubiquinone) 1 beta subcomplex subunit 6 (NDUFB6, K03962) + NADH dehydrogenase (ubiquinone) 1 beta subcomplex subunit 7 (NDUFB7, K03963) + NADH dehydrogenase (ubiquinone) 1 beta subcomplex subunit 8 (NDUFB8, K03964) + NADH dehydrogenase (ubiquinone) 1 beta subcomplex subunit 9 (NDUFB9, K03965) + NADH dehydrogenase (ubiquinone) 1 beta subcomplex subunit 10 (NDUFB10, K03966) + NADH dehydrogenase (ubiquinone) 1 beta subcomplex subunit 11 (NDUFB11, K11351) + NADH dehydrogenase (ubiquinone) 1 subunit C1 (NDUFC1, K03967) + NADH dehydrogenase (ubiquinone) 1 subunit C2 (NDUFC2, K03968)

Logical definition
K03957+K03958+K03959+K03960+K03961+K03962+K03963+K03964+K03965+K03966+K11351+K03967+K03968

Pathways
  Oxidative phosphorylation (map00190)
  Metabolic pathways (map01100)
